MNXR138711: Diphosphoinositol 1 3 4 6 tetrakisphosphate diphosphohydrolase

Reaction: 1D-myo-inositol 1,3,4,5,6-pentakisphosphate + phosphate = 5,6-bis(diphospho)-1D-myo-inositol tetrakisphosphate + H2O
Not balanced or not checked.
Compounds:
- 1D-myo-inositol 1,3,4,5,6-pentakisphosphate (MNXM1104075; chebi:57733), C6H7O21P5, charge -10, SMILES O=P([O-])([O-])O[C@@H]1[C@@H](OP(=O)([O-])[O-])[C@H](OP(=O)([O-])[O-])[C@H](O)[C@H](OP(=O)([O-])[O-])[C@H]1OP(=O)([O-])[O-]
- phosphate (MNXM9; chebi:43474), HO4P, charge -2, SMILES [H]OP(=O)([O-])[O-]
- 5,6-bis(diphospho)-1D-myo-inositol tetrakisphosphate (MNXM1105800; chebi:52965), C6H20O30P8, charge 0, SMILES O=P(O)(O)O[C@@H]1[C@H](OP(=O)(O)O)[C@@H](OP(=O)(O)O)[C@H](OP(=O)(O)OP(=O)(O)O)[C@@H](OP(=O)(O)OP(=O)(O)O)[C@@H]1OP(=O)(O)O
- H2O (WATER; mnx:WATER), H2O, charge 0, SMILES [H]O[H]

The same reaction in each source database:
- BiGG PMI1346PH (Diphosphoinositol 1 3 4 6 tetrakisphosphate diphosphohydrolase): H+ + Phosphate + 1D myo Inositol 1 3 4 5 6 pentakisphosphate C6H7O21P5 = H2O H2O + Diphosphoinositol tetrakisphosphate C6H7O24P6
- BiGG PMI1346PHn (Diphosphoinositol-1,3,4,6-tetrakisphosphate diphosphohydrolase, nucleus): H+ + 1D myo Inositol 1 3 4 5 6 pentakisphosphate C6H7O21P5 + Phosphate = H2O H2O + Diphosphoinositol tetrakisphosphate C6H7O24P6
- VMH PMI1346PH: Water + Diphosphoinositol tetrakisphosphate => h + hydrogenphosphate + myo-inositol 1,3,4,5,6-pentakisphosphate(10-)
- VMH PMI1346PHn: Water + Diphosphoinositol tetrakisphosphate => h + myo-inositol 1,3,4,5,6-pentakisphosphate(10-) + hydrogenphosphate
